Pathway figure: Endocrine Disruption Chemical-Regulated Aryl Hydrocarbon Receptor Activity in the Pathogenesis of Pancreatic Diseases and Cancer
Paper: The Role of Endocrine Disruption Chemical-Regulated Aryl Hydrocarbon Receptor Activity in the Pathogenesis of Pancreatic Diseases and Cancer. Kyounghyun Kim. Int J Mol Sci. 2024 Apr;25(7):3818. PMC11012155, F1
Possible Homo sapiens genes, matched automatically to the figure's text: AHR, AIP, CYP1A1, ARNT, CYP1B1, KLF6

Caption: Activation of AHR signaling in canonical and non-canonical manners. Upon ligand binding, AHR translocates into the nucleus in the canonical pathway, where it forms a heterodimer with ARNT. This complex then interacts with Xenobiotic Response Elements (XRE) on target gene promoters, initiating downstream gene transcription. Conversely, in the non-canonical pathway, ligand-bound AHR interacts with alternative transcription factors such as KLF6, ERα, and NFκB, leading to the activation of gene transcription or degradation of transcription factors independent of XRE interaction.
